Relations of Homo sapiens ID1 in Comparative Toxicogenomics Database, through Pathway Commons
Gene-to-gene relations here were derived automatically, often by joining two papers through a shared chemical. They need not mean that one gene acts on the other.

ID1 changes the state of MAPK1 [PMID 19486931]; MAPK3 [PMID 19486931].
ID1 controls expression of BAX [PMID 31079498]; BCL2 [PMID 31079498]; CASP3 [PMID 31079498].
ID1 has its expression controlled by BMP2; BMP4; BMP6; BMP7; BMPR2; INS [PMID 28628672]; NOG [PMID 27188386]; PPARA [PMID 19710929]; TGFB1 [PMID 30165855]; TP53 [PMID 16557594, 16966095].
ID1 is affected by (R)-pantothenic acid [PMID 19397697]; 17beta-estradiol [PMID 19619570, 20031206, 23019147, 30165855]; 17beta-hydroxy-5alpha-androstan-3-one [PMID 16541417]; 2,3,7,8-tetrachlorodibenzodioxine [PMID 17257637, 18691609, 19619570, 19933214, 23994337, 29704546 and 1 more]; 2-acetamidofluorene [PMID 15120964]; 3-isobutyl-1-methyl-7H-xanthine [PMID 28628672]; 4,4'-sulfonyldiphenol [PMID 25912373, 28628672, 30265984]; 4-hydroxynon-2-enal [PMID 12419474, 19191707]; 4-phenylbutyric acid [PMID 14583596]; 5-aza-2'-deoxycytidine [PMID 19194470]; 5-azacytidine [PMID 19194470]; 5-fluorouracil [PMID 16557594]; 8-Br-cAMP [PMID 22079614]; Archazolid B [PMID 25218289]; Arsenic Trioxide [PMID 15761015, 31079498]; CH-223191 [PMID 29704546]; Delta(9)-tetrahydrocannabinol [PMID 29691375]; Lactic Acid [PMID 30851411]; N(alpha)-methyl-L-tryptophan [PMID 31054353]; N-[2-(4-bromocinnamylamino)ethyl]isoquinoline-5-sulfonamide [PMID 20522807]; N-methyl-4-phenylpyridinium [PMID 24810058, 28801915]; N-methyl-N'-nitro-N-nitrosoguanidine [PMID 12634122]; N-nitrosodimethylamine [PMID 15120964]; Polystyrenes [PMID 25102311]; Resveratrol [PMID 21554132, 26667767].
ID1 is affected by S-(1,2-dichlorovinyl)-L-cysteine [PMID 35811015]; Securinine [PMID 32662633]; Selenium [PMID 19244175]; Silver [PMID 26014281]; actinomycin D [PMID 16494909]; aflatoxin B1 [PMID 15120964, 20106945, 22100608, 23630614, 25378103, 27153756 and 1 more]; all-trans-retinoic acid [PMID 16054129, 16249480, 16494909, 21934132, 23724009, 23830798 and 1 more]; antimonite [PMID 32076005]; aristolochic acid A [PMID 33212167]; arsenite(3-) [PMID 32076005]; avobenzone [PMID 31016361]; azoxystrobin [PMID 33512557]; benzo[a]pyrene [PMID 16269432, 20106945, 21569818, 22228805, 24356939, 27195522 and 3 more]; bexarotene [PMID 17178900]; bis(2-ethylhexyl) phthalate [PMID 31163220]; bisphenol A [PMID 25181051, 25912373, 26363213, 33243503, 34947998, 36232920]; bisphenol F [PMID 28628672]; boron molecular entity [PMID 30684454]; bucladesine [PMID 20522807]; butan-1-ol [PMID 29432896]; butyric acid [PMID 34581912]; cadmium dichloride [PMID 12634122, 18636176, 26314618]; cadmium sulfate [PMID 21783983]; cannabidiol [PMID 24910342]; cannabidiolic acid [PMID 25242400].
ID1 is affected by carbamazepine [PMID 25979313]; chloropicrin [PMID 26352163]; chromium(6+) [PMID 30690063]; cisplatin [PMID 27392435, 33545341]; cobalt dichloride [PMID 19320972]; copper(II) sulfate [PMID 19549813]; crocidolite asbestos [PMID 25757056]; crotonaldehyde [PMID 20471460]; curcumin [PMID 21594647]; cyclosporin A [PMID 20106945, 25562108, 27989131]; deguelin [PMID 33512557]; deoxynivalenol [PMID 31863870, 35307453]; dexamethasone [PMID 25047013, 28628672]; dichromium trioxide [PMID 12634122]; dioxygen [PMID 26516004]; dorsomorphin [PMID 27188386]; doxorubicin [PMID 29803840, 30031762]; ethane [PMID 33064461]; ethanol [PMID 29432896]; fenpyroximate [PMID 33512557]; folic acid [PMID 17320366, 21867686]; formaldehyde [PMID 20655997, 27664576]; genistein [PMID 21554132, 21782745, 22228119, 23019147]; geraniol [PMID 27683099]; gossypol [PMID 19825521].
ID1 is affected by hexachlorocyclohexane [PMID 24356939]; hydrogen peroxide [PMID 12419474, 20044591]; hydroquinone [PMID 31256213]; iloprost [PMID 20522807]; indometacin [PMID 28628672]; iron dichloride [PMID 35984750]; iron molecular entity [PMID 28483490]; lead diacetate [PMID 12634122]; leflunomide [PMID 24136188, 28988120]; lipopolysaccharide [PMID 26667767, 35811015]; menadione [PMID 20044591]; mercury dibromide [PMID 26272509, 27188386]; methamphetamine [PMID 25290377]; methylarsonous acid [PMID 23876855]; methylmercury chloride [PMID 26272509, 27188386, 34089799]; mono(2-ethylhexyl) phthalate [PMID 22321834]; nickel atom [PMID 23195993]; nickel sulfate [PMID 18651567]; niclosamide [PMID 36318118]; octreotide [PMID 23137853]; ozone [PMID 16330353, 23033980]; p-chloromercuribenzoic acid [PMID 26272509, 27188386]; panaxydol [PMID 19450571]; paracetamol [PMID 15120964, 21420995, 29246445]; pasireotide [PMID 23137853].
ID1 is affected by phenylmercury acetate [PMID 26272509, 27188386]; picoxystrobin [PMID 33512557]; pirinixic acid [PMID 19710929]; pomalidomide [PMID 15292067]; potassium chromate [PMID 22714537]; progesterone [PMID 18037150, 18045962]; raloxifene hydrochloride [PMID 14699072]; resorcinol [PMID 24910342]; rotenone [PMID 33512557]; silicon dioxide [PMID 25351596, 25895662, 28425640, 29203145]; sirolimus [PMID 23824090, 24356939]; sodium arsenate [PMID 12727804]; sodium arsenite [PMID 11241755, 12634122, 12727804, 16014739, 16966095, 29361514 and 1 more]; sodium dichromate [PMID 12760830]; succimer [PMID 25522732]; sulindac sulfide [PMID 16184548, 21554132]; sunitinib [PMID 31533062]; tamoxifen [PMID 14699072, 17555576, 20937368]; tert-butyl hydroperoxide [PMID 12419474]; titanium dioxide [PMID 19486931]; treprostinil [PMID 20522807]; trichostatin A [PMID 24935251]; triclosan [PMID 30510588]; tunicamycin [PMID 29453283]; valproic acid [PMID 15345369, 19136453, 23179753, 24383497, 24935251, 27188386 and 1 more].
ID1 is affected by zearalenone [PMID 25424538]; zoledronic acid [PMID 19825521].